Regulon: LexA regulon
Organism: Moritella sp. PE36
Source: RegPrecise 3
Regulator type: Transcription factor
Regulation mode: repressor
Size: 13 genes in 12 operons
Method: comparative genomics reconstruction; positions are relative to the first gene's start codon
Biological process: SOS response
Effector: DNA damage
Regulator family: LexA
Regulator locus tag: PE36_16374
Regulog: LexA - Psychromonadaceae/Aeromonadales

Regulated operons:
- lexA. Sites: TACTGTATATAATTACAAGA at -50 (score 5.2); AACTGTATATAAAACCAGTT at -30 (score 5.9). Genes: lexA (PE36_16374): SOS-response repressor and protease LexA (EC 3.4.21.88).
- dinB. Site: AACTGGTCTTTTATACAGTG at -50 (score 4.8). Genes: dinB (PE36_21990): DNA polymerase IV (EC 2.7.7.7).
- recG. Site: ATATGTTTATATATACAGTA at -35 (score 5.4). Genes: recG (PE36_16064): ATP-dependent DNA helicase RecG (EC 3.6.1.-).
- radA. Site: AACTGTATATACATCCAGAT at -65 (score 5.4). Genes: radA (PE36_11322): DNA repair protein RadA.
- recA. Site: TACTGTATGAACGAACAGTA at -68 (score 5.5). Genes: recA (PE36_23016): Recombinase A.
- topB. Site: AACTGTTTATTCATACAGTC at -36 (score 5.5). Genes: topB (PE36_16620): DNA topoisomerase III (EC 5.99.1.2).
- ruvA-ruvB. Site: ATCTGGATATTTAACCAGTA at -74 (score 5.3). Genes: ruvA (PE36_02589): Holliday junction DNA helicase RuvA; ruvB (PE36_02584): Holliday junction DNA helicase RuvB.
- yebG. Site: CACTGTCATAATATACAGTG at -38 (score 4.8). Genes: yebG (PE36_11847): SOS regulon DNA damage-inducible protein.
- uvrD. Site: TACTGATTAAATATACAGTC at -35 (score 5.6). Genes: uvrD (PE36_15844): ATP-dependent DNA helicase II.
- recN. Sites: TACTGTATATAAAACCAGGC at -42 (score 5.5); GGCTGATAAAATAAACAGGA at -25 (score 4.2). Genes: recN (PE36_05748): DNA repair protein RecN.
- polB. Site: TGCTGTACACTTAACCAGTC at -45 (score 4.8). Genes: polB (PE36_19455): DNA polymerase II (EC 2.7.7.7).
- SSF52540. Sites: TACTGTATGTATAACCACTG at -37 (score 5.4); CACTGGATATGCAAACAGGC at -22 (score 4.7). Genes: SSF52540 (PE36_14089): hypothetical protein, P-loop containing nucleoside triphosphate hydrolase family.
